Regulation of Molecular Pathways in Ischemia Reperfusion Injury after Liver Transplantation
Regulation of Molecular Pathways in Ischemia Reperfusion Injury after Liver Transplantation. Ricardo C. Gehrau, et al. Transplantation. ;96(10):926-934. PMC4377108, F2

Molecular pathway representing downstream deregulated molecules involved in regulation of cell cycle progression and cellular proliferation associated with IR injury at early post-LT. Symbols and lines color codes are as follows. Symbols: Red (up-regulation), Green (down-regulation), Orange (predicted activation), Blue (predicted inhibition), White (not present molecules). Lines: Orange line (leads to activation), Blue (leads to inhibition), Yellow (findings inconsistent with state of downstream molecule), Gray (effect not predicted).

Automatic matches of the figure's words to Homo sapiens gene names (unchecked): HIPK2, FANCD2, ATM, ATR, ELK1, MYC, MAX, MDM2, HIF1A, OCEL1, SMAD4, RBL1, LEF1, TCF3, TCF4
